Pathway figure: The UPR in response to ERS
Paper: Endoplasmic reticulum stress-mediated apoptosis and autophagy in osteoarthritis: From molecular mechanisms to therapeutic applications. Yifan Lu, et al. Cell Stress Chaperones. 2024 Dec;29(6). PMC11667160, F1

Caption: A schematic representation of the UPR in response to ERS. The UPR signaling pathways are initiated upon the accumulation of misfolded and unfolded proteins in the ER, leading to the displacement of GRP78 from PERK, ATF6, and IRE1. This triggers downstream signaling cascades. PERK phosphorylates eIF2α, resulting in increased ER protein accumulation and decreased ATF4 mRNA translation. Subsequently, ATF4 interacts with CHOP to regulate the expression of target genes such as GADD34 and ERO-1α. GADD34 encodes a regulatory subunit of the eIF2α-directed phosphatase complex that dephosphorylates eIF2α and restores protein synthesis. The PERK pathway is well-known for its ability to induce apoptosis. During ERS, IRE1 undergoes dimerization and activation. Activated IRE1 removes an intron from XBP1, leading to the production of XBP1s, which is then transported into the nucleus, where it facilitates gene translation. Upon ERS, ATF6 translocates to the Golgi apparatus where it undergoes cleavage by S1P and S2P enzymes. This cleavage generates cytosolic fragment ATF6f which directly controls basal transcription of genes encoding ERAD components including members of bZip family as well as XBP1. This figure is created with BioRender.com. Abbreviations used: ATF4, Activating transcription factor 4; ER, Endoplasmic reticulum; ERS, Endoplasmic reticulum stress; GADD34, Growth Arrest and DNA Damage-inducible 34; IRE1, Inositol-requiring enzyme 1; PERK, Protein kinase-like ER kinase; S1P, Site-1 proteinase; S2P, Site-2 proteinase; UPR, Unfolded protein response
